MNXR198595: 5-fluorouridine monophosphate:diphosphate phospho-alpha-D-ribosyl-transferase

Reaction: 5-phospho-alpha-D-ribose 1-diphosphate + 5-FU = diphosphate + 5-fluorouridine 5'-phosphate
Mass and charge balanced.
Compounds:
- 5-phospho-alpha-D-ribose 1-diphosphate (MNXM1104453; chebi:58017), C5H8O14P3, charge -5, SMILES O=P([O-])([O-])OC[C@H]1O[C@H](OP(=O)([O-])OP(=O)([O-])[O-])[C@H](O)[C@@H]1O
- 5-FU (MNXM1368742; seedM:cpd04810), C4H3FN2O2, charge 0, SMILES O=C1N=CC(F)C(=O)N1
- diphosphate (MNXM11; chebi:33019), HO7P2, charge -3, SMILES [H]OP(=O)([O-])OP(=O)([O-])[O-]
- 5-fluorouridine 5'-phosphate (MNXM6123; chebi:147410), C9H10FN2O9P, charge -2, SMILES O=C1NC(=O)N([C@@H]2O[C@H](COP(=O)([O-])[O-])[C@@H](O)[C@H]2O)C=C1F
EC numbers: 2.4.2.10 (orotate phosphoribosyltransferase)

The same reaction in each source database:
- ModelSEED rxn11759 (5-fluorouridine monophosphate:diphosphate phospho-alpha-D-ribosyl-transferase; 5-fluorouridine monophosphate:diphosphate; R08231; phospho-alpha-D-ribosyl-transferase): PRPP + 5-FU = PPi + H+ + 5-Fluorouridine monophosphate
